RHEA:79251: (4Z,15Z)-bilirubin IXalpha C12-beta-D-glucuronoside + H2O = (4Z,15Z)-bilirubin IXalpha + D-glucuronate + H(+)

Left side:
- (4Z,15Z)-bilirubin IXalpha C12-beta-D-glucuronoside [(4Z,15Z)-bilirubin IXα C12-β-D-glucuronoside(2−)]: CHEBI:229705; formula C39H42N4O12, charge -2; SMILES C=CC1=C(C)/C(=C/c2[nH]c(Cc3[nH]c(/C=C4\NC(=O)C(C)=C4C=C)c(C)c3CCC(=O)[O-])c(CCC(=O)O[C@@H]3O[C@H](C(=O)[O-])[C@@H](O)[C@H](O)[C@H]3O)c2C)NC1=O
- H2O [water]: CHEBI:15377; formula H2O, charge 0; SMILES O
Right side:
- (4Z,15Z)-bilirubin IXalpha [bilirubin(2−)]: CHEBI:57977; formula C33H34N4O6, charge -2; SMILES C=CC1=C(C)/C(=C/c2[nH]c(Cc3[nH]c(/C=C4\NC(=O)C(C)=C4C=C)c(C)c3CCC(=O)[O-])c(CCC(=O)[O-])c2C)NC1=O
- D-glucuronate [D-glucopyranuronate]: CHEBI:58720; formula C6H9O7, charge -1; SMILES O=C([O-])[C@H]1OC(O)[C@H](O)[C@@H](O)[C@@H]1O
- H(+) [hydron]: CHEBI:15378; formula H, charge 1; SMILES [H+]
Reaction SMILES (left to right): C=CC1=C(C)/C(=C/C2=C(C)C(CCC(=O)O[C@@H]3O[C@H](C(=O)[O-])[C@@H](O)[C@H](O)[C@H]3O)=C(CC3=C(CCC(=O)[O-])C(C)=C(/C=C4\NC(=O)C(C)=C4C=C)N3)N2)NC1=O.[H]O[H]>>C=CC1=C(C)/C(=C/C2=C(C)C(CCC(=O)[O-])=C(CC3=C(CCC(=O)[O-])C(C)=C(/C=C4\NC(=O)C(C)=C4C=C)N3)N2)NC1=O.O=C([O-])[C@H]1OC(O)[C@H](O)[C@@H](O)[C@@H]1O.[H+]
Status: approved, chemically balanced.

Literature: PMID:8845801, PMID:3100303
